L-proline degradation II (reductive Stickland reaction) (MetaCyc pathway; reactions matched in BKMS-react)

- proline racemase (EC 5.1.1.4); 4-hydroxyproline epimerase (EC 5.1.1.8): L-proline = D-proline
   note: natural substrates
   ids: KEGG R01255; MetaCyc PROLINE-RACEMASE-RXN; SABIO-RK 1473; BRENDA BR172
- D-proline reductase (EC 1.21.4.1): 5-aminopentanoate + PrdC protein with a selenide-sulfide bridge = D-proline + PrdC protein with thiol/selenol residues
   note: natural substrates, generic, protein
   ids: MetaCyc 1.21.4.1-RXN
- no enzyme assigned: PrdC protein with thiol/selenol residues + NAD+ = PrdC protein with a selenide-sulfide bridge + NADH + H+
   note: natural substrates, generic, protein
   ids: MetaCyc RXN-20164
Gene names in square brackets are Swiss-Prot proteins with that EC number.